hentriaconta-3,6,9,12,19,22,25,28-octaene-16-one-15-oyl-CoA (cpd24240) in ModelSEED biochemistry

formula C53H76N7O18P3S, charge -4, mass 1227.0; SMILES CC/C=C\C/C=C\C/C=C\C/C=C\CCC(=O)C(C/C=C\C/C=C\C/C=C\C/C=C\CC)C(=O)SCCNC(=O)CCNC(=O)[C@H](O)C(C)(C)COP(=O)([O-])OP(=O)([O-])OC[C@H]1O[C@@H](n2cnc3c(N)ncnc32)[C@H](O)[C@@H]1OP(=O)([O-])[O-]; InChIKey AOCPWDQONBMXFB-LAHCRWGNSA-J

MetaCyc CPD-14240

Formed in:
- 2 hexadeca-4,7,10,13-tetraene-1-oyl-CoA <=> CoA + hentriaconta-3,6,9,12,19,22,25,28-octaene-16-one-15-oyl-CoA (rxn23503, EC 2.3.1.-)
- NADP + 16-hydroxy-hentriaconta-3,6,9,12,19,22,25,28-octaene-15-oyl-CoA <=> NADPH + H+ + hentriaconta-3,6,9,12,19,22,25,28-octaene-16-one-15-oyl-CoA (rxn23509, EC 1.1.1.-)
Consumed in:
- H2O + hentriaconta-3,6,9,12,19,22,25,28-octaene-16-one-15-oyl-CoA => CoA + H+ + hentriaconta-3,6,9,12,19,22,25,28-octaene-16-one-15-oate (rxn23507, EC 3.1.2.-)